# GTP cyclohydrolase IV
KEGG ortholog K17488
Symbol: mptA
EC: 3.5.4.39

[Reactions catalysed]
GTP + H2O <=> 7,8-Dihydroneopterin 2',3'-cyclic phosphate + Formate + Diphosphate (R10348)

[Pathways]
Folate biosynthesis (map00790)
Metabolic pathways (map01100)

[Functional classification]
Enzymes > 3. Hydrolases > 3.5  Acting on carbon-nitrogen bonds, other than peptide bonds > 3.5.4  In cyclic amidines > 3.5.4.39  GTP cyclohydrolase IV

[Cross-references]
COG: COG1469
GO: 0044682

[References]
Mashhadi Z et al. An Fe2+-dependent cyclic phosphodiesterase catalyzes the hydrolysis of 7,8-dihydro-D-neopterin 2',3'-cyclic phosphate in methanopterin biosynthesis. Biochemistry 48:9384-92 (2009) doi:10.1021/bi9010336
Grochowski LL et al. Characterization of an Fe(2+)-dependent archaeal-specific GTP cyclohydrolase, MptA, from Methanocaldococcus jannaschii. Biochemistry 46:6658-67 (2007) doi:10.1021/bi700052a
